A KEGG ortholog group

Functional classification:
KEGG Orthology (KO) > Brite Hierarchies > Protein families: genetic information processing > Transfer RNA biogenesis
Enzymes > 3. Hydrolases > 3.1  Acting on ester bonds > 3.1.1  Carboxylic-ester hydrolases > 3.1.1.96  this ortholog
Transfer RNA biogenesis > Eukaryotic type > Aminoacyl-tRNA synthetases (AARSs) > Trans-editing factors
Transfer RNA biogenesis > Prokaryotic type > Aminoacyl-tRNA synthetases (AARSs) > Trans-editing factors

Name of this ortholog: D-aminoacyl-tRNA deacylase
KEGG ortholog K09716
Symbol: dtdA, GEK1
EC: 3.1.1.96

Genes in model organisms:
Arabidopsis thaliana (thale cress): GEK1
Oryza sativa japonica (Japanese rice): 4345318, 4346498

Cross-references:
COG: COG1650
GO: 0051499

References:
Wydau S et al. GEK1, a gene product of Arabidopsis thaliana involved in ethanol tolerance, is a D-aminoacyl-tRNA deacylase. Nucleic Acids Res 35:930-8 (2007) doi:10.1093/nar/gkl1145
Ferri-Fioni ML et al. Identification in archaea of a novel D-Tyr-tRNATyr deacylase. J Biol Chem 281:27575-85 (2006) doi:10.1074/jbc.M605860200
